# GYPE
Organism: Homo sapiens
Protein name: Glycophorin-E

Ligands in cell-cell communication lists:
IL2 (Interleukin-2): listed by LRdb, OmniPath ligrecextra, Ramilowski 2015, iTALK; putative; cytokine